MNXR157276: MNXR86378

Reaction: 26-Carboxycholest-4-en-3-one + ATP + CoA = CoA-cholest-4-en-3-one C8 side chain + ADP + phosphate
Not balanced or not checked.

The same reaction in each source database:
- BiGG FADD17 (MNXR86378): ADP C10H12N5O10P2 + Phosphate + CoA-cholest-4-en-3-one C8 side chain = ATP C10H12N5O13P3 + Coenzyme A + 3 H+ + 26-Carboxycholest-4-en-3-one
